Pathway figure: Pathway analysis using the KEGG Pathway database
Paper: iTRAQ-based proteomic analysis of myofibrillar contents and relevant synthesis and proteolytic proteins in soleus muscle of hibernating Daurian ground squirrels (Spermophilus dauricus). Hui Chang, et al. Proteome Sci. 2016;14:16. PMC5101720, Fig. 8
Possible Homo sapiens genes, matched automatically to the figure's text: REN, RP2, RPN2, ARC, RPN1

Caption: Pathway analysis using the KEGG Pathway database. Differentially expressed proteins enriched in the proteasome pathway in the post-hibernation ground squirrels group compared to the 60-d hibernation group. Red indicates up-regulated expressed proteins. Rpn5: gi|532085114, 26S proteasome non-ATPase regulatory subunit 12 isoform X1; β6: gi|532116708, proteasome subunit beta type-1
